Linoleic Acid
Mus musculus, Comparative Toxicogenomics Database, MeSH D019787

Linoleic Acid results in increased expression of mRNA:
- Il6, Serpine1 (PMID 17374693)
- Ppara, Pparg (PMID 18154422)
- Abca1 (PMID 18356535)
- Col1a1 (PMID 26240151)

Linoleic Acid analog results in increased expression of mRNA:
- Adipor1, Ffar3, Insr, Lcat, Plin1 (PMID 27939595)

Linoleic Acid results in decreased expression of mRNA:
- Adipoq (PMID 17374693)
- Col3a1 (PMID 26240151)
- Wnt10b (PMID 12021203)

Linoleic Acid metabolite results in increased expression of mRNA:
- Gsta4, Hmox1, Nqo1 (PMID 26879219)

Linoleic Acid analog results in decreased expression of mRNA:
- Abca1, Lpin1 (PMID 27939595)

Linoleic Acid analog results in increased expression of protein:
- Ddit3, Hspa5 (PMID 27939595)

Linoleic Acid metabolite results in increased expression of protein:
- Hmox1, Nfe2l2 (PMID 26879219)

Linoleic Acid analog affects the localization of protein:
- Fabp4 (PMID 27939595)

Linoleic Acid results in decreased expression of protein:
- Foxo1 (PMID 17374693)

Linoleic Acid results in increased activity of protein:
- Lox (PMID 26240151)

Linoleic Acid binds to protein:
- Pparg (PMID 12021203)

Interactions in context:
- Linoleic Acid inhibits the reaction [27-hydroxycholesterol results in increased expression of ABCA1 mRNA] (PMID 18356535)
- [APP protein mutant form co-treated with PSEN1 protein mutant form] results in decreased abundance of Linoleic Acid (PMID 39172838)
- PF-06840003 inhibits the reaction [[APP protein mutant form co-treated with PSEN1 protein mutant form] results in decreased abundance of Linoleic Acid] (PMID 39172838)
- CNR1 protein affects the reaction [Linoleic Acid results in increased secretion of GCG protein] (PMID 30241419)
- CNR1 protein affects the susceptibility to Linoleic Acid (PMID 30241419)
- FADS2 protein inhibits the reaction [Linoleic Acid results in increased activity of LOX protein] (PMID 26240151)
- GJB1 protein results in increased abundance of Linoleic Acid (PMID 27859493)
- [LIPC gene mutant form co-treated with LIPG gene mutant form] results in decreased abundance of Linoleic Acid (PMID 24777581)
- TGFB1 protein promotes the reaction [Linoleic Acid results in increased activity of LOX protein] (PMID 26240151)
- [NR5A2 gene mutant form results in increased susceptibility to Dietary Fats] which results in increased abundance of Linoleic Acid analog (PMID 29515023)
- [Glucose deficiency co-treated with Linoleic Acid] results in increased expression of PCK1 mRNA (PMID 8536680)
- Diethylhexyl Phthalate inhibits the reaction [PPARA protein affects the abundance of Linoleic Acid] (PMID 23619606)
- Linoleic Acid binds to and results in increased activity of PPARA protein (PMID 16731579)
- PPARA protein affects the abundance of Linoleic Acid (PMID 23619606)
- Linoleic Acid binds to and results in increased activity of PPARB protein (PMID 16731579)
- Linoleic Acid binds to and results in increased activity of PPARG protein (PMID 16731579)
- SMAD3 protein results in decreased abundance of Linoleic Acid (PMID 23034213)
- TRPV1 results in increased susceptibility to [Linoleic Acid co-treated with Freund's Adjuvant] (PMID 23006841)

Effects on cell and tissue processes:
- TRPV1 promotes the reaction [[Linoleic Acid co-treated with Freund's Adjuvant] results in increased behavioral response to chemical pain] (PMID 23006841)
- CNR1 protein affects the reaction [Linoleic Acid results in increased calcium ion import], in Taste Buds, Cells, Cultured (PMID 30241419)
- Linoleic Acid results in increased calcium ion import, in Taste Buds, Cells, Cultured (PMID 30241419)
- Rimonabant inhibits the reaction [Linoleic Acid results in increased calcium ion import], in Taste Buds, Cells, Cultured (PMID 30241419)
- Linoleic Acid analog results in increased cell death, in RAW 264.7 Cells (PMID 27939595)
- Linoleic Acid inhibits the reaction [Palmitates promotes the reaction [bisphenol A results in decreased cellular metabolic process]], in Embryo, Mammalian, Fibroblasts, Cells, Cultured (PMID 32976987)
- Linoleic Acid inhibits the reaction [Palmitates results in decreased cellular metabolic process], in Embryo, Mammalian, Fibroblasts, Cells, Cultured (PMID 32976987)
- [FADS2 protein co-treated with Linoleic Acid] results in decreased collagen biosynthetic process, in NIH 3T3 Cells (PMID 26240151)
- Linoleic Acid promotes the reaction [TGFB1 protein results in increased collagen biosynthetic process], in NIH 3T3 Cells (PMID 26240151)
- [TGFB1 protein co-treated with FADS2 protein co-treated with Linoleic Acid] results in decreased collagen biosynthetic process, in NIH 3T3 Cells (PMID 26240151)
- [TGFB3 protein co-treated with FADS2 protein co-treated with Linoleic Acid] results in decreased collagen biosynthetic process, in NIH 3T3 Cells (PMID 26240151)
- [3-(2-hydroxy-4-(1,1-dimethylheptyl)phenyl)-4-(3-hydroxypropyl)cyclohexanol affects fatty acid metabolic process] which results in decreased abundance of Linoleic Acid, in Corpus Striatum (PMID 30542263)
- [3-(2-hydroxy-4-(1,1-dimethylheptyl)phenyl)-4-(3-hydroxypropyl)cyclohexanol affects fatty acid metabolic process] which results in decreased abundance of Linoleic Acid, in Hippocampus (PMID 30542263)
- [3-(2-hydroxy-4-(1,1-dimethylheptyl)phenyl)-4-(3-hydroxypropyl)cyclohexanol affects fatty acid metabolic process] which results in decreased abundance of Linoleic Acid, in Cerebellum (PMID 30542263)
- [3-(2-hydroxy-4-(1,1-dimethylheptyl)phenyl)-4-(3-hydroxypropyl)cyclohexanol affects fatty acid metabolic process] which results in decreased abundance of Linoleic Acid, in Thalamus (PMID 30542263)
- [3-(2-hydroxy-4-(1,1-dimethylheptyl)phenyl)-4-(3-hydroxypropyl)cyclohexanol affects fatty acid metabolic process] which results in decreased abundance of Linoleic Acid, in Cerebral Cortex (PMID 30542263)
- [3-(2-hydroxy-4-(1,1-dimethylheptyl)phenyl)-4-(3-hydroxypropyl)cyclohexanol affects fatty acid metabolic process] which results in decreased abundance of Linoleic Acid, in Hypothalamus (PMID 30542263)
- [3-(2-hydroxy-4-(1,1-dimethylheptyl)phenyl)-4-(3-hydroxypropyl)cyclohexanol affects fatty acid metabolic process] which results in decreased abundance of Linoleic Acid, in Mesencephalon (PMID 30542263)
- [3-(2-hydroxy-4-(1,1-dimethylheptyl)phenyl)-4-(3-hydroxypropyl)cyclohexanol affects fatty acid metabolic process] which results in decreased abundance of Linoleic Acid, in Brain Stem (PMID 30542263)
- [3,4,5,3',4'-pentachlorobiphenyl affects fatty acid metabolic process] which results in increased abundance of Linoleic Acid, in Liver (PMID 39197524)
- [[Dietary Sucrose co-treated with Dietary Fats] affects fatty acid metabolic process] which results in decreased abundance of Linoleic Acid, in Liver (PMID 39084266)
- [Diquat affects fatty acid metabolic process] which results in increased abundance of Linoleic Acid, in Kidney (PMID 36851058)
- [[morin results in decreased T-helper 17 cell lineage commitment] which affects fatty acid metabolic process] which results in decreased abundance of Linoleic Acid, in T-Lymphocytes, Cells, Cultured (PMID 36121554)
- [NR1I2 protein affects fatty acid metabolic process] which affects the abundance of Linoleic Acid, in Liver (PMID 38971454)
- [Palm Oil analog affects fatty acid metabolic process] which results in decreased abundance of Linoleic Acid, in Liver (PMID 39197524)
- [Vehicle Emissions results in increased fatty acid oxidation] which results in increased oxidation of Linoleic Acid, in Liver (PMID 31340670)
- [[Vehicle Emissions results in increased fatty acid oxidation] which results in increased oxidation of Linoleic Acid] which results in increased abundance of 13-hydroxy-9,11-octadecadienoic acid, in Liver (PMID 31340670)
- [[Vehicle Emissions results in increased fatty acid oxidation] which results in increased oxidation of Linoleic Acid] which results in increased abundance of 9-hydroxy-10,12-octadecadienoic acid, in Liver (PMID 31340670)
- [Dronabinol affects lipid metabolic process] which results in decreased abundance of Linoleic Acid, in Corpus Striatum (PMID 29408467)
- [Dronabinol affects lipid metabolic process] which results in decreased abundance of Linoleic Acid, in Cerebellum (PMID 29408467)
- [Dronabinol affects lipid metabolic process] which results in decreased abundance of Linoleic Acid, in Thalamus (PMID 29408467)
- [Dronabinol affects lipid metabolic process] which results in decreased abundance of Linoleic Acid, in Cerebral Cortex (PMID 29408467)
- [Dronabinol affects lipid metabolic process] which results in decreased abundance of Linoleic Acid, in Mesencephalon (PMID 29408467)
- [Dronabinol affects lipid metabolic process] which results in decreased abundance of Linoleic Acid, in Brain Stem (PMID 29408467)
- [lipopolysaccharide, E. coli O26-B6 affects lipid metabolic process] which results in increased abundance of Linoleic Acid, in Eye (PMID 30232034)
- [[Benzo(a)pyrene co-treated with 4-(N-methyl-N-nitrosamino)-1-(3-pyridyl)-1-butanone] affects metabolic process] which affects the abundance of Linoleic Acid, in Feces (PMID 33939976)
- [[Cadmium Chloride results in increased abundance of Cadmium] which affects mitochondrial membrane] which results in increased abundance of Linoleic Acid, in Insulin-Secreting Cells, Cells, Cultured, Mitochondrial Membranes (PMID 33038468)
- [[lead nitrate results in increased abundance of Lead] which affects mitochondrial membrane] which results in increased abundance of Linoleic Acid, in Insulin-Secreting Cells, Cells, Cultured, Mitochondrial Membranes (PMID 33038468)
- [[Mercuric Chloride results in increased abundance of Mercury] which affects mitochondrial membrane] which results in increased abundance of Linoleic Acid, in Insulin-Secreting Cells, Cells, Cultured, Mitochondrial Membranes (PMID 33038468)
- [[Choline deficiency co-treated with Methionine deficiency] results in increased positive regulation of lipid catabolic process] which results in increased abundance of Linoleic Acid, in Serum (PMID 25178843)
- Methionine inhibits the reaction [[[Choline deficiency co-treated with Methionine deficiency] results in increased positive regulation of lipid catabolic process] which results in increased abundance of Linoleic Acid], in Serum (PMID 25178843)
- [diosbulbin B results in increased response to chemical] which results in decreased abundance of Linoleic Acid, in Liver (PMID 32148032)
- [diosbulbin B results in increased response to chemical] which results in increased abundance of Linoleic Acid, in Plasma (PMID 32148032)
- [CNR1 protein affects sensory perception of taste] which affects the susceptibility to Linoleic Acid, in Tongue (PMID 30241419)
- [Rimonabant affects sensory perception of taste] which affects the susceptibility to Linoleic Acid, in Tongue (PMID 30241419)
- [morin results in decreased T-helper 17 cell lineage commitment] which results in decreased abundance of Linoleic Acid, in T-Lymphocytes, Cells, Cultured (PMID 36121554)
